Organism: Saccharomyces cerevisiae S288C
Source: YHTP2008, clusters from affinity purification and mass spectrometry

Subunits:
MRE11
XRS2

Related known complex: MRE11/RAD50/XRS2 complex

Complex: High-throughput cluster 219